Caption: (A) Characterization of CAFs in the TME. CAFs are heterogeneous. Myofibroblasts were found to replace fibroblasts in the TME, which have a protumorigenic effect, with high expression of genes related to myogenesis, the Notch pathway and angiogenesis, and PDGF signaling is activated in the TME, which may be associated with the promotion of angiogenesis. (B) Characterization of ECs in the TME. The EC phenotype changes in the TME and appears significantly heterogeneous, which leads to tumor immunity toward immunosuppression. There is a strong activation of VEGF and Notch signaling that regulates EC development in NSCLC and downregulated expression of genes involved in immune activation and immune cell homing in tumor ECs, thus contributing to tumor immunetolerance.
Paper: Single-Cell RNA Sequencing in Lung Cancer: Revealing Phenotype Shaping of Stromal Cells in the Microenvironment. Jianhong Zhang, et al. Front Immunol. 2021;12:802080. PMC8807562, F5
Pathway figure: Single-Cell RNA Sequencing in Lung Cancer: Revealing Phenotype Shaping of Stromal Cells in the Microenvironment
